Automatic matches of the figure's words to Homo sapiens gene names (unchecked): APC, CD28, CD86

Caption: PD-1/PD-L1 signaling pathway. When PD-1 binds to PD-L1 that is expressed on the surface of tumor cells, it induced PD-1 phosphorylation of the intracellular N-terminal ITIM, thereby recruiting SH2 domain-containing protein tryrosine phosphatase-2 (SHP-2) to C-terminal ITSM tyrosine. The TCR of T cells binds to the MHC presented by APC to complete antigen recognition and can secrete antibodies to tumor cells. The above procedure can be reversed by PD-1 inhibitors (Nivolumab, Pembrolizumab and Atezolizumab). In addition, CD28 and ligands (CD80 and CD86) are exposed to the tumor microenvironment, T cells become unreactive or eliminated by programed cell death.
Paper: PD-1 Immune Checkpoint Inhibitor Therapy Malignant Tumor Based on Monotherapy and Combined Treatment Research. Yu Zhang, et al. Technol Cancer Res Treat. 2021;20:15330338211004942. PMC8093614, F1
Pathway figure: PD-1 Immune Checkpoint Inhibitor Therapy Malignant Tumor Based on Monotherapy and Combined Treatment Research
